Drug: Brivaracetam (JAN/USAN/INN)
KEGG drug D08879
Also called: Briviact (TN)

## Properties
- Formula: C11H20N2O2
- Exact mass: 212.1525
- Mol weight: 212.29

## Efficacy
- Anticonvulsant, Pain relief

## Targets
- SV2A

## Pathways of the targets
- ECM-receptor interaction (hsa04512)

## Metabolism
- Enzyme: CYP2C19

## Interactions
- Drug interaction

## Class
- Neuropsychiatric agent
- DG03199  Antiepileptic agent
- DG02038  Piracetam antiepileptic
- Metabolizing enzyme substrate
- DG01639  CYP2C19 substrate

## Classification
- Anatomical Therapeutic Chemical (ATC) classification > N NERVOUS SYSTEM > N03 ANTIEPILEPTICS > N03A ANTIEPILEPTICS > N03AX Other antiepileptics > N03AX23 Brivaracetam
- USP drug classification > Anticonvulsants > Anticonvulsants, Other > Brivaracetam
- Therapeutic category of drugs in Japan > 1  Agents affecting nervous system and sensory organs > 11  Agents affecting central nervous system > 113  Antiepileptics > 1139  Others
- Drug groups > Neuropsychiatric agent > DG03199  Antiepileptic agent > DG02038  Piracetam antiepileptic
- Drug groups > Metabolizing enzyme substrate > DG01639  CYP2C19 substrate
- Drug classes > Neuropsychiatric agent > DG03199  Antiepileptic agent
- Target-based classification of drugs > Transporters > Major facilitator superfamily > VNT family > SV2A
- New drug approvals in the USA [br08319.html] > New molecular entities and new therapeutic biological products
- New drug approvals in Europe [br08329.html] > European public assessment reports (EPAR) authorised medicine
- New drug approvals in Japan [br08318.html] > Drugs with new active ingredients
- New drug approvals in the USA, Europe and Japan [br08328.html] > Approval dates by FDA, EMA and PMDA
- Drug metabolizing enzymes and transporters [br08309.html] > Drug metabolizing enzymes
- Pharmacogenomic biomarkers [br08341.html] > Polymorphisms and mutations affecting drug response

## Comment
- Levetiracetam derivative
- Treatment of epilepsy, neuropathic pain and essential tremor
- Therapeutic category: 1139
- ATC code: N03AX23
- Product: D08879<JP/US>

## Cross-references
- CAS: 357336-20-0
- PubChem: 96025562
- ChEBI: 133013
- PDB-CCD: VLX[PDBj]
- LigandBox: D08879
